Albaflavenone (cpd17940) in ModelSEED biochemistry

formula C15H22O, charge 0; SMILES CC1=C2C(=O)C[C@H](C)[C@]23CC[C@@H](C3)C1(C)C; InChIKey SHUZZAXJEJPUGA-CCUNJIBTSA-N

Synonyms: (+)-epi-isozizaen-5-one; (1R,2S,8S)-2,6,7,7-tetramethyltricyclo[6.2.1.0(1,5)]undec-5-en-4-one; (3S,3aR,6S)-3,7,7,8-tetramethyl-2,3,4,5,6,7-hexahydro-1H-3a,6-methanoazulen-1-one

KEGG C17954; MetaCyc CPD-9962; ChEBI 51460

Formed in:
- NADPH + O2 + H+ + (5S)-Albaflavenol => 2 H2O + NADP + Albaflavenone (rxn15822, EC 1.14.13.106)
- NADPH + O2 + H+ + (5R)-Albaflavenol => 2 H2O + NADP + Albaflavenone (rxn15824, EC 1.14.13.106)
- H2O [inside] + ATP [inside] + Albaflavenone [inside] => ADP [inside] + Phosphate [inside] + H+ [inside] + Albaflavenone [outside] (rxn18869, EC 3.6.3.44)
- 2 NADPH + 2 O2 + 2 H+ + epi-Isozizaene => 3 H2O + 2 NADP + Albaflavenone (rxn23461, EC 1.14.13.106)
- O2 + 2 H+ + (5S)-Albaflavenol + 2 reduced [2Fe-2S]-[ferredoxin] <=> 2 H2O + Albaflavenone + 2 oxidized [2Fe-2S]-[ferredoxin] (rxn49728)
- O2 + 2 H+ + (5R)-Albaflavenol + 2 reduced [2Fe-2S]-[ferredoxin] <=> 2 H2O + Albaflavenone + 2 oxidized [2Fe-2S]-[ferredoxin] (rxn49730)
- 2 O2 + 4 H+ + epi-Isozizaene + 4 reduced [2Fe-2S]-[ferredoxin] <=> 3 H2O + Albaflavenone + 4 oxidized [2Fe-2S]-[ferredoxin] (rxn50074)
- 2 O2 + 4 H+ + epi-Isozizaene + 4 Reduced-ferredoxins <=> 3 H2O + Albaflavenone + 4 Oxidized-ferredoxins (rxn58375)
- O2 + 2 H+ + (5S)-Albaflavenol + 2 Reduced-ferredoxins <=> 2 H2O + Albaflavenone + 2 Oxidized-ferredoxins (rxn59658)
- O2 + 2 H+ + (5R)-Albaflavenol + 2 Reduced-ferredoxins <=> 2 H2O + Albaflavenone + 2 Oxidized-ferredoxins (rxn60423)